# (1S,2R)-Naphthalene 1,2-oxide
KEGG compound C14787
Also called: (1S,2R)-Naphthalene epoxide

[Properties]
Formula: C10H8O
Exact mass: 144.0575
Mol weight: 144.17

[Reactions]
Naphthalene + NADPH + Oxygen + H+ <=> (1S,2R)-Naphthalene 1,2-oxide + NADP+ + H2O (R07001, EC 1.14.14.1, 1.14.14.-)
(1S,2R)-Naphthalene 1,2-oxide + Glutathione <=> (1R)-Glutathionyl-(2R)-hydroxy-1,2-dihydronaphthalene (R07003, EC 2.5.1.18)
(1S,2R)-Naphthalene 1,2-oxide + Glutathione <=> (1S)-Hydroxy-(2S)-glutathionyl-1,2-dihydronaphthalene (R07004, EC 2.5.1.18)
(1S,2R)-Naphthalene 1,2-oxide <=> 1-Naphthol (R07010)
(1S,2R)-Naphthalene 1,2-oxide <=> 2-Naphthol (R07012)
(1S,2R)-Naphthalene 1,2-oxide + H2O <=> 1,2-Dihydronaphthalene-1,2-diol (R07014, EC 3.3.2.9)

[Pathways]
Metabolism of xenobiotics by cytochrome P450 (map00980)

[Cross-references]
PubChem: 17395785
ChEBI: 34001
J-GLOBAL: J88.300J
